Curated chemical-gene interactions, Comparative Toxicogenomics Database (part 2 of 10)
Organism: Homo sapiens

- [the compound co-treated with Deoxycholic Acid co-treated with Chenodeoxycholic Acid co-treated with Glycodeoxycholic Acid co-treated with Glycocholic Acid co-treated with Tartrazine] results in decreased expression of AKR1D1 mRNA (PMID 33819548)
- [the compound co-treated with Deoxycholic Acid co-treated with Chenodeoxycholic Acid co-treated with Glycodeoxycholic Acid co-treated with Glycocholic Acid] results in decreased expression of AKR1D1 mRNA (PMID 33819548, 34589561)
- [Triclosan co-treated with the compound co-treated with Deoxycholic Acid co-treated with Chenodeoxycholic Acid co-treated with Glycodeoxycholic Acid co-treated with Glycocholic Acid] results in decreased expression of AKR1D1 mRNA (PMID 34589561)
- [Cyclosporine co-treated with the compound co-treated with Deoxycholic Acid co-treated with Chenodeoxycholic Acid co-treated with Glycodeoxycholic Acid co-treated with Glycocholic Acid] results in decreased expression of AKR7A2 mRNA (PMID 32152650)
- [the compound co-treated with Deoxycholic Acid co-treated with Chenodeoxycholic Acid co-treated with Glycodeoxycholic Acid co-treated with Glycocholic Acid co-treated with Tartrazine] results in decreased expression of AKR7A2 mRNA (PMID 33819548)
- [Atazanavir Sulfate co-treated with the compound co-treated with Deoxycholic Acid co-treated with Chenodeoxycholic Acid co-treated with Glycodeoxycholic Acid co-treated with Glycocholic Acid] results in decreased expression of AKR7A3 mRNA (PMID 32152650)
- [Cyclosporine co-treated with the compound co-treated with Deoxycholic Acid co-treated with Chenodeoxycholic Acid co-treated with Glycodeoxycholic Acid co-treated with Glycocholic Acid] results in decreased expression of AKR7A3 mRNA (PMID 32152650)
- [the compound co-treated with Deoxycholic Acid co-treated with Chenodeoxycholic Acid co-treated with Glycodeoxycholic Acid co-treated with Glycocholic Acid co-treated with 6-hydroxy-5-((p- sulfophenyl)azo)-2-naphthalenesulfonic acid disodium salt] results in decreased expression of AKR7A3 mRNA (PMID 33819548)
- [the compound co-treated with Deoxycholic Acid co-treated with Chenodeoxycholic Acid co-treated with Glycodeoxycholic Acid co-treated with Glycocholic Acid co-treated with Acetaminophen] results in decreased expression of AKR7A3 mRNA (PMID 33819548)
- [the compound co-treated with Deoxycholic Acid co-treated with Chenodeoxycholic Acid co-treated with Glycodeoxycholic Acid co-treated with Glycocholic Acid co-treated with Tartrazine] results in decreased expression of AKR7A3 mRNA (PMID 33819548)
- [the compound co-treated with Deoxycholic Acid co-treated with Chenodeoxycholic Acid co-treated with Glycodeoxycholic Acid co-treated with Glycocholic Acid co-treated with Triclosan] results in decreased expression of AKR7A3 mRNA (PMID 33819548)
- [nefazodone co-treated with the compound co-treated with Deoxycholic Acid co-treated with Chenodeoxycholic Acid co-treated with Glycodeoxycholic Acid co-treated with Glycocholic Acid] results in decreased expression of AKR7A3 mRNA (PMID 32152650)
- [the compound co-treated with Deoxycholic Acid co-treated with Chenodeoxycholic Acid co-treated with Glycodeoxycholic Acid co-treated with Glycocholic Acid co-treated with 6-hydroxy-5-((p- sulfophenyl)azo)-2-naphthalenesulfonic acid disodium salt] results in decreased expression of ALB mRNA (PMID 33819548)
- [the compound co-treated with Deoxycholic Acid co-treated with Chenodeoxycholic Acid co-treated with Glycodeoxycholic Acid co-treated with Glycocholic Acid co-treated with Acetaminophen] results in decreased expression of ALB mRNA (PMID 33819548)
- [the compound co-treated with Deoxycholic Acid co-treated with Chenodeoxycholic Acid co-treated with Glycodeoxycholic Acid co-treated with Glycocholic Acid co-treated with Atazanavir Sulfate] results in decreased expression of ALB mRNA (PMID 33819548)
- [the compound co-treated with Deoxycholic Acid co-treated with Chenodeoxycholic Acid co-treated with Glycodeoxycholic Acid co-treated with Glycocholic Acid co-treated with Cyclosporine] results in decreased expression of ALB mRNA (PMID 33819548)
- [the compound co-treated with Deoxycholic Acid co-treated with Chenodeoxycholic Acid co-treated with Glycodeoxycholic Acid co-treated with Glycocholic Acid co-treated with nefazodone] results in decreased expression of ALB mRNA (PMID 33819548)
- [the compound co-treated with Deoxycholic Acid co-treated with Chenodeoxycholic Acid co-treated with Glycodeoxycholic Acid co-treated with Glycocholic Acid co-treated with Tartrazine] results in decreased expression of ALB mRNA (PMID 33819548)
- [the compound co-treated with Deoxycholic Acid co-treated with Chenodeoxycholic Acid co-treated with Glycodeoxycholic Acid co-treated with Glycocholic Acid] results in decreased expression of ALB mRNA (PMID 33819548)
- [6-hydroxy-5-((p- sulfophenyl)azo)-2-naphthalenesulfonic acid disodium salt co-treated with the compound co-treated with Deoxycholic Acid co-treated with Chenodeoxycholic Acid co-treated with Glycodeoxycholic Acid co-treated with Glycocholic Acid] results in decreased expression of ALDH8A1 mRNA (PMID 34589561)
- [6-hydroxy-5-((p- sulfophenyl)azo)-2-naphthalenesulfonic acid disodium salt co-treated with the compound co-treated with Deoxycholic Acid co-treated with Chenodeoxycholic Acid co-treated with Glycodeoxycholic Acid co-treated with Glycocholic Acid] results in decreased expression of ALDOB mRNA (PMID 34589561)
- [Acetaminophen co-treated with the compound co-treated with Deoxycholic Acid co-treated with Chenodeoxycholic Acid co-treated with Glycodeoxycholic Acid co-treated with Glycocholic Acid] results in decreased expression of ALDOB mRNA (PMID 34589561)
- [the compound co-treated with Deoxycholic Acid co-treated with Chenodeoxycholic Acid co-treated with Glycodeoxycholic Acid co-treated with Glycocholic Acid] results in decreased expression of ALDOB mRNA (PMID 34589561)
- [Tartrazine co-treated with the compound co-treated with Deoxycholic Acid co-treated with Chenodeoxycholic Acid co-treated with Glycodeoxycholic Acid co-treated with Glycocholic Acid] results in decreased expression of ALDOB mRNA (PMID 34589561)
- [Triclosan co-treated with the compound co-treated with Deoxycholic Acid co-treated with Chenodeoxycholic Acid co-treated with Glycodeoxycholic Acid co-treated with Glycocholic Acid] results in decreased expression of ALDOB mRNA (PMID 34589561)
- [the compound co-treated with Deoxycholic Acid co-treated with Chenodeoxycholic Acid co-treated with Glycodeoxycholic Acid co-treated with Glycocholic Acid co-treated with 6-hydroxy-5-((p- sulfophenyl)azo)-2-naphthalenesulfonic acid disodium salt] results in decreased expression of ALPP mRNA (PMID 33819548)
- [the compound co-treated with Deoxycholic Acid co-treated with Chenodeoxycholic Acid co-treated with Glycodeoxycholic Acid co-treated with Glycocholic Acid co-treated with Acetaminophen] results in decreased expression of ALPP mRNA (PMID 33819548)
- [the compound co-treated with Deoxycholic Acid co-treated with Chenodeoxycholic Acid co-treated with Glycodeoxycholic Acid co-treated with Glycocholic Acid co-treated with Atazanavir Sulfate] results in decreased expression of ALPP mRNA (PMID 33819548)
- [the compound co-treated with Deoxycholic Acid co-treated with Chenodeoxycholic Acid co-treated with Glycodeoxycholic Acid co-treated with Glycocholic Acid co-treated with Cyclosporine] results in decreased expression of ALPP mRNA (PMID 33819548)
- [the compound co-treated with Deoxycholic Acid co-treated with Chenodeoxycholic Acid co-treated with Glycodeoxycholic Acid co-treated with Glycocholic Acid co-treated with nefazodone] results in decreased expression of ALPP mRNA (PMID 33819548)
- [the compound co-treated with Deoxycholic Acid co-treated with Chenodeoxycholic Acid co-treated with Glycodeoxycholic Acid co-treated with Glycocholic Acid] results in decreased expression of AMDHD1 mRNA (PMID 34589561)
- [the compound co-treated with Deoxycholic Acid co-treated with Chenodeoxycholic Acid co-treated with Glycodeoxycholic Acid co-treated with Glycocholic Acid co-treated with 6-hydroxy-5-((p- sulfophenyl)azo)-2-naphthalenesulfonic acid disodium salt] results in increased expression of AMPD3 mRNA (PMID 33819548)
- [the compound co-treated with Deoxycholic Acid co-treated with Chenodeoxycholic Acid co-treated with Glycodeoxycholic Acid co-treated with Glycocholic Acid co-treated with Atazanavir Sulfate] results in increased expression of AMPD3 mRNA (PMID 33819548)
- [the compound co-treated with Deoxycholic Acid co-treated with Chenodeoxycholic Acid co-treated with Glycodeoxycholic Acid co-treated with Glycocholic Acid co-treated with Cyclosporine] results in increased expression of AMPD3 mRNA (PMID 33819548)
- [the compound co-treated with Deoxycholic Acid co-treated with Chenodeoxycholic Acid co-treated with Glycodeoxycholic Acid co-treated with Glycocholic Acid co-treated with nefazodone] results in increased expression of AMPD3 mRNA (PMID 33819548)
- [the compound co-treated with Deoxycholic Acid co-treated with Chenodeoxycholic Acid co-treated with Glycodeoxycholic Acid co-treated with Glycocholic Acid co-treated with Tartrazine] results in increased expression of AMPD3 mRNA (PMID 33819548)
- [Tartrazine co-treated with the compound co-treated with Deoxycholic Acid co-treated with Chenodeoxycholic Acid co-treated with Glycodeoxycholic Acid co-treated with Glycocholic Acid] results in decreased expression of ANGPTL3 mRNA (PMID 34589561)
- [6-hydroxy-5-((p- sulfophenyl)azo)-2-naphthalenesulfonic acid disodium salt co-treated with the compound co-treated with Deoxycholic Acid co-treated with Chenodeoxycholic Acid co-treated with Glycodeoxycholic Acid co-treated with Glycocholic Acid] results in decreased expression of ANLN mRNA (PMID 34589561)
- [the compound co-treated with Deoxycholic Acid co-treated with Chenodeoxycholic Acid co-treated with Glycodeoxycholic Acid co-treated with Glycocholic Acid] results in increased expression of AOC3 mRNA (PMID 34589561)
- [Cyclosporine co-treated with the compound co-treated with Deoxycholic Acid co-treated with Chenodeoxycholic Acid co-treated with Glycodeoxycholic Acid co-treated with Glycocholic Acid] results in decreased expression of AOX1 mRNA (PMID 32152650)
- [nefazodone co-treated with the compound co-treated with Deoxycholic Acid co-treated with Chenodeoxycholic Acid co-treated with Glycodeoxycholic Acid co-treated with Glycocholic Acid] results in decreased expression of AOX1 mRNA (PMID 32152650)
- [the compound co-treated with Deoxycholic Acid co-treated with Chenodeoxycholic Acid co-treated with Glycodeoxycholic Acid co-treated with Glycocholic Acid co-treated with Acetaminophen] results in decreased expression of APOA1 mRNA (PMID 33819548)
- [the compound co-treated with Deoxycholic Acid co-treated with Chenodeoxycholic Acid co-treated with Glycodeoxycholic Acid co-treated with Glycocholic Acid co-treated with Atazanavir Sulfate] results in decreased expression of APOA1 mRNA (PMID 33819548)
- [the compound co-treated with Deoxycholic Acid co-treated with Chenodeoxycholic Acid co-treated with Glycodeoxycholic Acid co-treated with Glycocholic Acid co-treated with Cyclosporine] results in decreased expression of APOA1 mRNA (PMID 33819548)
- [the compound co-treated with Deoxycholic Acid co-treated with Chenodeoxycholic Acid co-treated with Glycodeoxycholic Acid co-treated with Glycocholic Acid co-treated with nefazodone] results in decreased expression of APOA1 mRNA (PMID 33819548)
- [the compound co-treated with Deoxycholic Acid co-treated with Chenodeoxycholic Acid co-treated with Glycodeoxycholic Acid co-treated with Glycocholic Acid co-treated with Tartrazine] results in decreased expression of APOA1 mRNA (PMID 33819548)
- [the compound co-treated with Deoxycholic Acid co-treated with Chenodeoxycholic Acid co-treated with Glycodeoxycholic Acid co-treated with Glycocholic Acid] results in decreased expression of APOA1 mRNA (PMID 33819548)
- [6-hydroxy-5-((p- sulfophenyl)azo)-2-naphthalenesulfonic acid disodium salt co-treated with the compound co-treated with Deoxycholic Acid co-treated with Chenodeoxycholic Acid co-treated with Glycodeoxycholic Acid co-treated with Glycocholic Acid] results in increased expression of AQP4 mRNA (PMID 34589561)
- [Acetaminophen co-treated with the compound co-treated with Deoxycholic Acid co-treated with Chenodeoxycholic Acid co-treated with Glycodeoxycholic Acid co-treated with Glycocholic Acid] results in decreased expression of ARG1 mRNA (PMID 34589561)
- [Tartrazine co-treated with the compound co-treated with Deoxycholic Acid co-treated with Chenodeoxycholic Acid co-treated with Glycodeoxycholic Acid co-treated with Glycocholic Acid] results in decreased expression of ARG1 mRNA (PMID 34589561)
- [Acetaminophen co-treated with the compound co-treated with Deoxycholic Acid co-treated with Chenodeoxycholic Acid co-treated with Glycodeoxycholic Acid co-treated with Glycocholic Acid] results in increased expression of ARG2 mRNA (PMID 34589561)
- [Tartrazine co-treated with the compound co-treated with Deoxycholic Acid co-treated with Chenodeoxycholic Acid co-treated with Glycodeoxycholic Acid co-treated with Glycocholic Acid] results in increased expression of ARG2 mRNA (PMID 34589561)
- [Acetaminophen co-treated with the compound co-treated with Deoxycholic Acid co-treated with Chenodeoxycholic Acid co-treated with Glycodeoxycholic Acid co-treated with Glycocholic Acid] results in increased expression of ARL4C mRNA (PMID 34589561)
- [the compound co-treated with Deoxycholic Acid co-treated with Chenodeoxycholic Acid co-treated with Glycodeoxycholic Acid co-treated with Glycocholic Acid] results in decreased expression of ASCL1 mRNA (PMID 34589561)
- [Triclosan co-treated with the compound co-treated with Deoxycholic Acid co-treated with Chenodeoxycholic Acid co-treated with Glycodeoxycholic Acid co-treated with Glycocholic Acid] results in decreased expression of ASCL1 mRNA (PMID 34589561)
- [Acetaminophen co-treated with the compound co-treated with Deoxycholic Acid co-treated with Chenodeoxycholic Acid co-treated with Glycodeoxycholic Acid co-treated with Glycocholic Acid] results in increased expression of ASNS mRNA (PMID 34589561)
- [Acetaminophen co-treated with the compound co-treated with Deoxycholic Acid co-treated with Chenodeoxycholic Acid co-treated with Glycodeoxycholic Acid co-treated with Glycocholic Acid] results in increased expression of ATF3 mRNA (PMID 34589561)
- [Atazanavir Sulfate co-treated with the compound co-treated with Deoxycholic Acid co-treated with Chenodeoxycholic Acid co-treated with Glycodeoxycholic Acid co-treated with Glycocholic Acid] results in increased expression of ATF4 mRNA (PMID 32152650)
- [Cyclosporine co-treated with the compound co-treated with Deoxycholic Acid co-treated with Chenodeoxycholic Acid co-treated with Glycodeoxycholic Acid co-treated with Glycocholic Acid] results in increased expression of ATF4 mRNA (PMID 32152650)
- [the compound co-treated with Deoxycholic Acid co-treated with Chenodeoxycholic Acid co-treated with Glycodeoxycholic Acid co-treated with Glycocholic Acid] results in decreased expression of ATF4 mRNA (PMID 32152650)
- [nefazodone co-treated with the compound co-treated with Deoxycholic Acid co-treated with Chenodeoxycholic Acid co-treated with Glycodeoxycholic Acid co-treated with Glycocholic Acid] results in increased expression of ATF4 mRNA (PMID 32152650)
- [Atazanavir Sulfate co-treated with the compound co-treated with Deoxycholic Acid co-treated with Chenodeoxycholic Acid co-treated with Glycodeoxycholic Acid co-treated with Glycocholic Acid] results in increased expression of ATF6 mRNA (PMID 32152650)
- [Cyclosporine co-treated with the compound co-treated with Deoxycholic Acid co-treated with Chenodeoxycholic Acid co-treated with Glycodeoxycholic Acid co-treated with Glycocholic Acid] results in increased expression of ATF6 mRNA (PMID 32152650)
- [nefazodone co-treated with the compound co-treated with Deoxycholic Acid co-treated with Chenodeoxycholic Acid co-treated with Glycodeoxycholic Acid co-treated with Glycocholic Acid] results in increased expression of ATF6 mRNA (PMID 32152650)
- TFE3 protein inhibits the reaction [the compound results in decreased expression of ATG5 mRNA] (PMID 32439580)
- [Atazanavir Sulfate co-treated with the compound co-treated with Deoxycholic Acid co-treated with Chenodeoxycholic Acid co-treated with Glycodeoxycholic Acid co-treated with Glycocholic Acid] results in increased expression of ATG7 mRNA (PMID 32152650)
- [Cyclosporine co-treated with the compound co-treated with Deoxycholic Acid co-treated with Chenodeoxycholic Acid co-treated with Glycodeoxycholic Acid co-treated with Glycocholic Acid] results in increased expression of ATG7 mRNA (PMID 32152650)
- [nefazodone co-treated with the compound co-treated with Deoxycholic Acid co-treated with Chenodeoxycholic Acid co-treated with Glycodeoxycholic Acid co-treated with Glycocholic Acid] results in increased expression of ATG7 mRNA (PMID 32152650)
- [Acetaminophen co-treated with the compound co-treated with Deoxycholic Acid co-treated with Chenodeoxycholic Acid co-treated with Glycodeoxycholic Acid co-treated with Glycocholic Acid] results in increased expression of ATP8A1 mRNA (PMID 34589561)
- [the compound co-treated with Deoxycholic Acid co-treated with Chenodeoxycholic Acid co-treated with Glycodeoxycholic Acid co-treated with Glycocholic Acid co-treated with Acetaminophen] results in decreased expression of ATP8B1 mRNA (PMID 33819548)
- [the compound co-treated with Deoxycholic Acid co-treated with Chenodeoxycholic Acid co-treated with Glycodeoxycholic Acid co-treated with Glycocholic Acid co-treated with Atazanavir Sulfate] results in decreased expression of ATP8B1 mRNA (PMID 33819548)
- [the compound co-treated with Deoxycholic Acid co-treated with Chenodeoxycholic Acid co-treated with Glycodeoxycholic Acid co-treated with Glycocholic Acid co-treated with Cyclosporine] results in decreased expression of ATP8B1 mRNA (PMID 33819548)
- [the compound co-treated with Deoxycholic Acid co-treated with Chenodeoxycholic Acid co-treated with Glycodeoxycholic Acid co-treated with Glycocholic Acid co-treated with Tartrazine] results in decreased expression of ATP8B1 mRNA (PMID 33819548)
- [6-hydroxy-5-((p- sulfophenyl)azo)-2-naphthalenesulfonic acid disodium salt co-treated with the compound co-treated with Deoxycholic Acid co-treated with Chenodeoxycholic Acid co-treated with Glycodeoxycholic Acid co-treated with Glycocholic Acid] results in increased expression of ATP8B5P mRNA (PMID 34589561)
- [Tartrazine co-treated with the compound co-treated with Deoxycholic Acid co-treated with Chenodeoxycholic Acid co-treated with Glycodeoxycholic Acid co-treated with Glycocholic Acid] results in increased expression of ATP8B5P mRNA (PMID 34589561)
- [the compound co-treated with Deoxycholic Acid co-treated with Chenodeoxycholic Acid co-treated with Glycodeoxycholic Acid co-treated with Glycocholic Acid co-treated with Acetaminophen] results in decreased expression of BAAT mRNA (PMID 33819548)
- [the compound co-treated with Deoxycholic Acid co-treated with Chenodeoxycholic Acid co-treated with Glycodeoxycholic Acid co-treated with Glycocholic Acid co-treated with Atazanavir Sulfate] results in decreased expression of BAAT mRNA (PMID 33819548)
- [the compound co-treated with Deoxycholic Acid co-treated with Chenodeoxycholic Acid co-treated with Glycodeoxycholic Acid co-treated with Glycocholic Acid co-treated with Cyclosporine] results in decreased expression of BAAT mRNA (PMID 33819548)
- [the compound co-treated with Deoxycholic Acid co-treated with Chenodeoxycholic Acid co-treated with Glycodeoxycholic Acid co-treated with Glycocholic Acid co-treated with nefazodone] results in decreased expression of BAAT mRNA (PMID 33819548)
- [the compound co-treated with Deoxycholic Acid co-treated with Chenodeoxycholic Acid co-treated with Glycodeoxycholic Acid co-treated with Glycocholic Acid co-treated with Tartrazine] results in decreased expression of BAAT mRNA (PMID 33819548)
- [the compound co-treated with Deoxycholic Acid co-treated with Chenodeoxycholic Acid co-treated with Glycodeoxycholic Acid co-treated with Glycocholic Acid co-treated with Tartrazine] results in increased expression of BACH1 mRNA (PMID 33819548)
- [the compound co-treated with Deoxycholic Acid co-treated with Chenodeoxycholic Acid co-treated with Glycodeoxycholic Acid co-treated with Glycocholic Acid co-treated with 6-hydroxy-5-((p- sulfophenyl)azo)-2-naphthalenesulfonic acid disodium salt] results in increased expression of BCL2L1 mRNA (PMID 33819548)
- [the compound co-treated with Deoxycholic Acid co-treated with Chenodeoxycholic Acid co-treated with Glycodeoxycholic Acid co-treated with Glycocholic Acid co-treated with Atazanavir Sulfate] results in increased expression of BCL2L1 mRNA (PMID 33819548)
- [the compound co-treated with Deoxycholic Acid co-treated with Chenodeoxycholic Acid co-treated with Glycodeoxycholic Acid co-treated with Glycocholic Acid co-treated with Cyclosporine] results in increased expression of BCL2L1 mRNA (PMID 33819548)
- [the compound co-treated with Deoxycholic Acid co-treated with Chenodeoxycholic Acid co-treated with Glycodeoxycholic Acid co-treated with Glycocholic Acid co-treated with nefazodone] results in increased expression of BCL2L1 mRNA (PMID 33819548)
- [the compound co-treated with Deoxycholic Acid co-treated with Chenodeoxycholic Acid co-treated with Glycodeoxycholic Acid co-treated with Glycocholic Acid co-treated with Tartrazine] results in increased expression of BCL2L1 mRNA (PMID 33819548)
- [the compound co-treated with Deoxycholic Acid co-treated with Chenodeoxycholic Acid co-treated with Glycodeoxycholic Acid co-treated with Glycocholic Acid] results in increased expression of BCL2L1 mRNA (PMID 33819548)
- TFE3 protein inhibits the reaction [the compound results in decreased expression of BECN1 mRNA] (PMID 32439580)
- [6-hydroxy-5-((p- sulfophenyl)azo)-2-naphthalenesulfonic acid disodium salt co-treated with the compound co-treated with Deoxycholic Acid co-treated with Chenodeoxycholic Acid co-treated with Glycodeoxycholic Acid co-treated with Glycocholic Acid] results in increased expression of BTBD11 mRNA (PMID 34589561)
- [the compound co-treated with Deoxycholic Acid co-treated with Chenodeoxycholic Acid co-treated with Glycodeoxycholic Acid co-treated with Glycocholic Acid] results in increased expression of BTBD11 mRNA (PMID 34589561)
- [6-hydroxy-5-((p- sulfophenyl)azo)-2-naphthalenesulfonic acid disodium salt co-treated with the compound co-treated with Deoxycholic Acid co-treated with Chenodeoxycholic Acid co-treated with Glycodeoxycholic Acid co-treated with Glycocholic Acid] results in decreased expression of C1QTNF7 mRNA (PMID 34589561)
- [the compound co-treated with Deoxycholic Acid co-treated with Chenodeoxycholic Acid co-treated with Glycodeoxycholic Acid co-treated with Glycocholic Acid] results in decreased expression of C4BPA mRNA (PMID 34589561)
- [Triclosan co-treated with the compound co-treated with Deoxycholic Acid co-treated with Chenodeoxycholic Acid co-treated with Glycodeoxycholic Acid co-treated with Glycocholic Acid] results in decreased expression of C4BPA mRNA (PMID 34589561)
- [6-hydroxy-5-((p- sulfophenyl)azo)-2-naphthalenesulfonic acid disodium salt co-treated with the compound co-treated with Deoxycholic Acid co-treated with Chenodeoxycholic Acid co-treated with Glycodeoxycholic Acid co-treated with Glycocholic Acid] results in decreased expression of C9 mRNA (PMID 34589561)
- [the compound co-treated with Deoxycholic Acid co-treated with Chenodeoxycholic Acid co-treated with Glycodeoxycholic Acid co-treated with Glycocholic Acid] results in decreased expression of C9 mRNA (PMID 34589561)
- [Triclosan co-treated with the compound co-treated with Deoxycholic Acid co-treated with Chenodeoxycholic Acid co-treated with Glycodeoxycholic Acid co-treated with Glycocholic Acid] results in decreased expression of C9 mRNA (PMID 34589561)
- [the compound co-treated with Deoxycholic Acid co-treated with Chenodeoxycholic Acid co-treated with Glycodeoxycholic Acid co-treated with Glycocholic Acid co-treated with 6-hydroxy-5-((p- sulfophenyl)azo)-2-naphthalenesulfonic acid disodium salt] results in decreased expression of CACNA2D1 mRNA (PMID 33819548)
- [the compound co-treated with Deoxycholic Acid co-treated with Chenodeoxycholic Acid co-treated with Glycodeoxycholic Acid co-treated with Glycocholic Acid co-treated with Acetaminophen] results in decreased expression of CACNA2D1 mRNA (PMID 33819548)
- [the compound co-treated with Deoxycholic Acid co-treated with Chenodeoxycholic Acid co-treated with Glycodeoxycholic Acid co-treated with Glycocholic Acid co-treated with Cyclosporine] results in decreased expression of CACNA2D1 mRNA (PMID 33819548)
- [the compound co-treated with Deoxycholic Acid co-treated with Chenodeoxycholic Acid co-treated with Glycodeoxycholic Acid co-treated with Glycocholic Acid co-treated with nefazodone] results in decreased expression of CACNA2D1 mRNA (PMID 33819548)
- [Tartrazine co-treated with the compound co-treated with Deoxycholic Acid co-treated with Chenodeoxycholic Acid co-treated with Glycodeoxycholic Acid co-treated with Glycocholic Acid] results in increased expression of CALB1 mRNA (PMID 34589561)
- Acetylcysteine inhibits the reaction [the compound results in increased activity of CASP3 protein] (PMID 19837105)
- Calcimycin inhibits the reaction [the compound results in increased activity of CASP3 protein] (PMID 19837105, 20020783)
- Egtazic Acid promotes the reaction [the compound results in increased activity of CASP3 protein] (PMID 19837105, 20020783)
- Nitric Oxide inhibits the reaction [the compound results in increased activity of CASP3 protein] (PMID 20020783)
- Sulfasalazine inhibits the reaction [the compound results in increased activity of CASP3 protein] (PMID 16322111)
- Sulfasalazine inhibits the reaction [the compound results in increased activity of CASP9 protein] (PMID 16322111)
- [Atazanavir Sulfate co-treated with the compound co-treated with Deoxycholic Acid co-treated with Chenodeoxycholic Acid co-treated with Glycodeoxycholic Acid co-treated with Glycocholic Acid] results in decreased expression of CAT mRNA (PMID 32152650)
- [Cyclosporine co-treated with the compound co-treated with Deoxycholic Acid co-treated with Chenodeoxycholic Acid co-treated with Glycodeoxycholic Acid co-treated with Glycocholic Acid] results in decreased expression of CAT mRNA (PMID 32152650)
- [the compound co-treated with Deoxycholic Acid co-treated with Chenodeoxycholic Acid co-treated with Glycodeoxycholic Acid co-treated with Glycocholic Acid co-treated with 6-hydroxy-5-((p- sulfophenyl)azo)-2-naphthalenesulfonic acid disodium salt] results in decreased expression of CAT mRNA (PMID 33819548)
- [the compound co-treated with Deoxycholic Acid co-treated with Chenodeoxycholic Acid co-treated with Glycodeoxycholic Acid co-treated with Glycocholic Acid co-treated with Acetaminophen] results in decreased expression of CAT mRNA (PMID 33819548)
- [the compound co-treated with Deoxycholic Acid co-treated with Chenodeoxycholic Acid co-treated with Glycodeoxycholic Acid co-treated with Glycocholic Acid co-treated with Tartrazine] results in decreased expression of CAT mRNA (PMID 33819548)
- [the compound co-treated with Deoxycholic Acid co-treated with Chenodeoxycholic Acid co-treated with Glycodeoxycholic Acid co-treated with Glycocholic Acid co-treated with Triclosan] results in decreased expression of CAT mRNA (PMID 33819548)
- [nefazodone co-treated with the compound co-treated with Deoxycholic Acid co-treated with Chenodeoxycholic Acid co-treated with Glycodeoxycholic Acid co-treated with Glycocholic Acid] results in decreased expression of CAT mRNA (PMID 32152650)
- [Cyclosporine co-treated with the compound co-treated with Deoxycholic Acid co-treated with Chenodeoxycholic Acid co-treated with Glycodeoxycholic Acid co-treated with Glycocholic Acid] results in decreased expression of CBR1 mRNA (PMID 32152650)
- [nefazodone co-treated with the compound co-treated with Deoxycholic Acid co-treated with Chenodeoxycholic Acid co-treated with Glycodeoxycholic Acid co-treated with Glycocholic Acid] results in decreased expression of CBR1 mRNA (PMID 32152650)
- [Acetaminophen co-treated with the compound co-treated with Deoxycholic Acid co-treated with Chenodeoxycholic Acid co-treated with Glycodeoxycholic Acid co-treated with Glycocholic Acid] results in increased expression of CCDC85B mRNA (PMID 34589561)
- [Tartrazine co-treated with the compound co-treated with Deoxycholic Acid co-treated with Chenodeoxycholic Acid co-treated with Glycodeoxycholic Acid co-treated with Glycocholic Acid] results in increased expression of CCL2 mRNA (PMID 34589561)
- [Cyclosporine co-treated with the compound co-treated with Deoxycholic Acid co-treated with Chenodeoxycholic Acid co-treated with Glycodeoxycholic Acid co-treated with Glycocholic Acid] results in increased expression of CCR2 mRNA (PMID 32152650)

Compound: Glycochenodeoxycholic Acid (MeSH D005999)
